MNXR104217: N-acetylglucosamine-6-sulfatase, lysosomal

Reaction: Keratan sulfate I, degradation product 28 (MNXM11988) + sulfate (MNXM58) = Keratan sulfate I, degradation product 27 (MNXM8796) + H2O (WATER)
Not balanced or not checked.
Compounds:
- Keratan sulfate I, degradation product 28 (MNXM11988; biggM:ksi_deg28)
- sulfate (MNXM58; chebi:16189), O4S, charge -2, SMILES O=S(=O)([O-])[O-]
- Keratan sulfate I, degradation product 27 (MNXM8796; biggM:ksi_deg27)
- H2O (WATER; mnx:WATER), H2O, charge 0, SMILES [H]O[H]

The same reaction in each source database:
- BiGG S6TASE18ly (N-acetylglucosamine-6-sulfatase, lysosomal): H+ + Keratan sulfate I, degradation product 28 + Sulfate = H2O H2O + Keratan sulfate I, degradation product 27
